Pathway figure: HGF/Met receptor signaling pathway
Paper: Mechanisms of HGF/Met Signaling to Brk and Sam68 in Breast Cancer Progression. Alessia Locatelli, et al. Horm Cancer. ;3(0):14-25. PMC3971994, F1
Possible Homo sapiens genes, matched automatically to the figure's text: HGF, GAB1, GRB2
Possible Mus musculus genes, matched automatically to the figure's text: Hgf, ras, Gab1, Grb2

Caption: HGF/Met receptor signaling pathway. Stimulation of Met receptor by its specific ligand HGF leads to activation of a variety of downstream signaling molecules, targeting cell proliferation, migration, and survival
